Cnep1r1, CTD nuclear envelope phosphatase 1 regulatory subunit 1 (Rattus norvegicus)

Lipid-related gene in the LIPID MAPS Proteome Database (LMP013081). Gene ID 291914.

Reactome pathways: Cell Cycle; Cell Cycle, Mitotic; Depolymerisation of the Nuclear Lamina; M Phase; Mitotic Prophase; Nuclear Envelope Breakdown
GO process: positive regulation of protein dephosphorylation (IEA); positive regulation of triglyceride biosynthetic process (IEA); protein localization to nucleus (IEA)
GO component: Nem1-Spo7 phosphatase complex (IEA); cytoplasm (IEA); nuclear membrane (IEA)
Domains: Nuclear envelope phosphatase-regulatory subunit 1